MNXR150827: terpendole J dimethylallyltransferase

Reaction: terpendole J + 2 dimethylallyl diphosphate = 20,21-Diprenylterpendole J + 2 diphosphate
Mass and charge balanced.
EC numbers: 2.5.1

The same reaction in each source database:
- KEGG R10384: Terpendole J + 2 Dimethylallyl diphosphate <=> 20,21-Diprenylterpendole J + 2 Diphosphate
- MetaCyc RXN-15962 (terpendole J dimethylallyltransferase): terpendole J + 2 prenyl diphosphate => 20,21-diprenylterpendole J + 2 diphosphate
- ModelSEED rxn40199: 2 DMAPP + Terpendole J = 2 PPi + 2 H+ + 20,21-Diprenylterpendole J
- ModelSEED rxn43218 (terpendole J dimethylallyltransferase): 2 DMAPP + terpendole J = 2 PPi + 2 H+ + 20,21-diprenylterpendole J
